Pentose phosphate pathway in Escherichia coli
Subsystem of Kim2021 - Development of a Genome-Scale Metabolic Model and Phenome Analysis of the Probiotic Escherichia coli Strain Nissle 1917 (BioModels BIOMD0000001062), a genome-scale metabolic model of Escherichia coli. It holds 14 reactions and 16 genes.
The model assigns no subsystems; reactions are grouped by the KEGG pathway of their KEGG reaction, so a group may be only a fragment of its pathway.

1. 6-phosphogluconolactonase (PGL), EC 3.1.1.31
   6-phospho-D-glucono-1,5-lactone + H2O -> 6-Phospho-D-gluconate + H+  (cytosol)
   Genes: pgl [ECOLIN_RS04085]

2. 6-phosphogluconate dehydratase (EDD), EC 4.2.1.12
   6-Phospho-D-gluconate -> 2-Dehydro-3-deoxy-D-gluconate 6-phosphate + H2O  (cytosol)
   Genes: edd [ECOLIN_RS10310]

3. 2-dehydro-3-deoxy-phosphogluconate aldolase (EDA), EC 4.1.2.14, 4.1.2.55
   2-Dehydro-3-deoxy-D-gluconate 6-phosphate -> Glyceraldehyde 3-phosphate + Pyruvate  (cytosol)
   Genes: eda [ECOLIN_RS10305]

4. Transaldolase (TALA), EC 2.2.1.2
   Glyceraldehyde 3-phosphate + Sedoheptulose 7-phosphate <-> D-Erythrose 4-phosphate + D-Fructose 6-phosphate  (cytosol)
   Genes: talB [ECOLIN_RS00045] or talA [ECOLIN_RS14060]

5. Transketolase (TKT2), EC 2.2.1.1
   D-Erythrose 4-phosphate + D-Xylulose 5-phosphate <-> D-Fructose 6-phosphate + Glyceraldehyde 3-phosphate  (cytosol)
   Genes: tktA [ECOLIN_RS16330] or tktB [ECOLIN_RS14065]

6. Phosphogluconate dehydrogenase (GND), EC 1.1.1.44, 1.1.1.351
   6-Phospho-D-gluconate + Nicotinamide adenine dinucleotide phosphate -> CO2 + Nicotinamide adenine dinucleotide phosphate - reduced + D-Ribulose 5-phosphate  (cytosol)
   Genes: gnd [ECOLIN_RS11990]

7. Ribulose 5-phosphate 3-epimerase (RPE), EC 5.1.3.1
   D-Ribulose 5-phosphate <-> D-Xylulose 5-phosphate  (cytosol)
   Genes: rpe [ECOLIN_RS19345]

8. 2-dehydro-3-deoxygluconokinase (DDGLK), EC 2.7.1.45, 2.7.1.178
   2-Dehydro-3-deoxy-D-gluconate + ATP -> 2-Dehydro-3-deoxy-D-gluconate 6-phosphate + ADP + H+  (cytosol)
   Genes: kdgK [ECOLIN_RS20170]

9. Glycerate kinase (GLYCK2), EC 2.7.1.31, 2.7.1.165
   ATP + (R)-Glycerate -> D-Glycerate 2-phosphate + ADP + H+  (cytosol)
   Genes: garK [ECOLIN_RS17955]

10. Phosphopentomutase 2 (deoxyribose) (PPM2), EC 5.4.2.7
   2-Deoxy-D-ribose 1-phosphate <-> 2-Deoxy-D-ribose 5-phosphate  (cytosol)
   Genes: deoB [ECOLIN_RS25160]

11. Deoxyribose-phosphate aldolase (DRPA), EC 4.1.2.4
   2-Deoxy-D-ribose 5-phosphate -> Acetaldehyde + Glyceraldehyde 3-phosphate  (cytosol)
   Genes: deoC [ECOLIN_RS25150]

12. Ribose-1,5-bisphosphokinase (R15BPK), EC 2.7.4.23
   ATP + D-Ribose 1,5-bisphosphate -> ADP + 5-Phospho-alpha-D-ribose 1-diphosphate  (cytosol)
   Genes: phnN [ECOLIN_RS23710]

13. Gluconokinase (GNK), EC 2.7.1.12
   D-Gluconate + ATP -> 6-Phospho-D-gluconate + ADP + H+  (cytosol)
   Genes: gntK [ECOLIN_RS19670]

14. Deoxyribokinase (DRBK), EC 2.7.1.15
   Deoxyribose + ATP -> 2-Deoxy-D-ribose 5-phosphate + ADP + H+  (cytosol)
   Genes: C_RS01530 [ECOLIN_RS01580]

Genes: eda, pgl, rpe, talB, talA, edd, kdgK, garK, gnd, deoB, deoC, tktA, tktB, phnN, gntK, C_RS01530